citB
Bacillus subtilis 168, DBTBS 4.1

Genes; Synonyms; Direction; Genome position; function, COG ID and conserved groups, where given
citB; +; 1926680..1929409; COG1048C; citB-BAC
Operon evidence: Genome analysis
Reference:
Comments:
Binding factor
Regulation; Location; Absolute position; Binding seq.(cis-element); Experimental evidence
AbrB; Positive; -35:+14; 1926577..1926625; TTTACTTATGTATGATTTTGTTTTAATATGAAATTGTGAGAAAATTGTG
Kim HJ, et al. (2003): RG FT
CcpC; Negative; -75:-52; 1926537..1926560; TCATAAGTCGAACTTATTGTATTT
Jourlin-Castelli C, et al. (2000): GS FT
CcpC; Negative; -35:-22; 1926572..1926590; TGATATTTACTTATGTATG
Jourlin-Castelli C, et al. (2000): GS FT
CodY; Negative; ND; ND; ND
Kim HJ, et al. (2002): RG FT
CodY; Negative; ND; ND; ND
Kim HJ, et al. (2002): RG FT
SigA; Promoter; -48:+18; 1926564..1926629; AAAAACATTGATATTTACTTATGTATGATTTTGTTTTAATATGAAATTGTGAGAAAATTGTGATGG
Whipple FW, et al. (1992): RO
TnrA; Positive; ND; ND; ND
Blencke HM, et al. (2006): RG
Terminator sequence; Absolute position; Position from stop codon; Free energy [kcal/mol]
Downstream of
AGGAAGAGAAGGCATTTCGCTTTCTCTTCTTTTTATGACAC >>>>>>>> <<<<<<<<
citB
